Nitrogen metabolism
Source: KEGG, through Pathway Commons. Organism: Homo sapiens.
Linked maps: Alanine, aspartate and glutamate metabolism; Arginine and proline metabolism; Glyoxylate and dicarboxylate metabolism; Methane metabolism
Genes (11): AMT, ASNS, CA1, CPS1, CTH, DLD, GLDC, GLS, GLUD2, GLUL, HAL
Small molecules (20): (6R)-5,10-methylenetetrahydrofolic acid; 2-oxobutanoic acid; 2-oxoglutaric acid; H2O; L-Tetrahydro-folic acid; L-asparagine; L-aspartic acid; L-cystathionine; L-cysteine; L-glutamic acid; L-glutamine; L-histidine; Urocanate; adenosine 5'-monophosphate; alpha-amino acid; ammonia; carbamoyl phosphate; carbon dioxide; carbonic acid; glycine
These relations were computed from reaction records, so a cited paper may support only one of the underlying steps.

Network:
AMT catalyses a step that precedes the step catalysed by CPS1 [PMID 10347186, 12853138, 15355973]; DLD, GLDC, GLS, GLUL, HAL; GLUD2 [PMID 3368458, 12324473, 15355973].
ASNS catalyses a step that precedes the step catalysed by AMT, CPS1, DLD, GLDC, GLS, GLUD2, HAL; GLUL [PMID 2564390, 2886907, 8551033, 9359847, 16267323, 18005987 and 1 more].
CA1 catalyses a step that precedes the step catalysed by AMT, CPS1, DLD, GLDC.
CTH catalyses a step that precedes the step catalysed by AMT, ASNS, GLDC, GLS, GLUD2, HAL; CPS1 [PMID 6249820, 7248316, 10212249, 19261609, 23600844]; DLD [PMID 3718468, 10212249, 19261609, 23600844]; GLUL [PMID 6461656, 8551033, 9359847, 10212249, 10727430, 15189131 and 2 more].
DLD catalyses a step that precedes the step catalysed by AMT; GLUD2 [PMID 3368458, 12324473, 15355973].
GLDC catalyses a step that precedes the step catalysed by AMT.
GLS catalyses a step that precedes the step catalysed by AMT, ASNS, DLD, GLDC, HAL; CPS1 [PMID 3214421, 6249820, 10620514, 11015561]; GLUD2 [PMID 429360, 3214421, 10620514, 11015561, 11903050, 12054821].
GLUD2 catalyses a step that precedes the step catalysed by AMT, ASNS, GLDC, GLS, GLUL, HAL; CPS1 [PMID 3368458, 10347186, 12324473, 12853138]; DLD [PMID 1542694, 3368458, 12324473].
GLUL catalyses a step that precedes the step catalysed by ASNS [PMID 2564390, 2886907, 8551033, 9359847, 16267323, 18005987]; GLUD2.
HAL catalyses a step that precedes the step catalysed by AMT, ASNS, CTH, DLD, GLDC, GLS, GLUD2; CPS1 [PMID 6249820, 7248316, 8530107]; GLUL [PMID 8530107, 8551033, 9359847, 15806399, 16267323, 18005987].
Each of H2O, carbonic acid is consumed under control of CA1.
Urocanate is consumed under control of HAL.
L-histidine is consumed under control of HAL [PMID 8530107].
L-glutamic acid is consumed under control of GLS, GLUD2, GLUL.
ammonia is consumed under control of AMT, CPS1, DLD, GLDC, GLS, GLUD2, HAL; GLUL [PMID 19073408, 19088795, 20064933].
carbon dioxide is consumed under control of AMT, CPS1, DLD, GLDC; CA1 [PMID 7574487, 11101628, 11172051, 11676494, 14600151].
L-aspartic acid is consumed under control of ASNS.
L-cystathionine is consumed under control of CTH [PMID 10212249, 10727430, 15189131, 19261609].
L-glutamine is consumed under control of ASNS [PMID 2564390, 2886907]; GLS.
(6R)-5,10-methylenetetrahydrofolic acid is consumed under control of AMT, DLD, GLDC.
2-oxoglutaric acid is consumed under control of GLUD2.
alpha-amino acid is consumed under control of CTH, HAL.
H2O is used to produce carbonic acid.
Urocanate is used to produce L-histidine, alpha-amino acid.
L-histidine is used to produce Urocanate, ammonia.
L-glutamic acid is used to produce 2-oxoglutaric acid, L-glutamine, ammonia.
ammonia is used to produce L-Tetrahydro-folic acid, L-glutamic acid, L-glutamine, L-histidine, alpha-amino acid, carbamoyl phosphate, glycine.
carbon dioxide is used to produce L-Tetrahydro-folic acid, carbamoyl phosphate, carbonic acid; glycine [PMID 7916605].
L-aspartic acid is used to produce L-asparagine, L-glutamic acid, adenosine 5'-monophosphate.
L-cystathionine is used to produce 2-oxobutanoic acid, ammonia [PMID 10212249, 19261609]; L-cysteine [PMID 10727430, 15189131].
L-glutamine is used to produce L-glutamic acid, ammonia; adenosine 5'-monophosphate [PMID 911815, 1874447, 1998498, 2176490, 2564390, 2785919 and 25 more]; L-asparagine [PMID 2564390, 2886907].
(6R)-5,10-methylenetetrahydrofolic acid is used to produce L-Tetrahydro-folic acid, glycine.
carbonic acid is used to produce H2O, carbon dioxide.
2-oxoglutaric acid is used to produce L-glutamic acid.
alpha-amino acid is used to produce 2-oxobutanoic acid, L-cysteine, Urocanate, ammonia.
Each of AMT, DLD, GLDC controls production of L-Tetrahydro-folic acid; glycine [PMID 15355973].
ASNS controls production of L-glutamic acid; L-asparagine, adenosine 5'-monophosphate [PMID 2564390, 2886907].
CA1 controls production of H2O, carbonic acid; carbon dioxide [PMID 120192, 234739, 1554744, 2169869, 3080418, 4994926 and 18 more].
CPS1 controls production of carbamoyl phosphate.
CTH controls production of ammonia [PMID 6456763, 10212249, 11578145, 16037612, 16444005, 17451884 and 2 more]; L-cysteine [PMID 10727430, 15189131]; 2-oxobutanoic acid [PMID 6456763, 10212249, 11578145, 16037612, 16444005, 19261609].
GLS controls production of L-glutamic acid, L-glutamine; ammonia [PMID 10719215].
GLUD2 controls production of 2-oxoglutaric acid, L-glutamic acid, ammonia.
GLUL controls production of L-glutamine.
HAL controls production of L-histidine, Urocanate, alpha-amino acid, ammonia.
H2O reacts with carbon dioxide.
Each of Urocanate, L-glutamic acid reacts with ammonia.
Each of L-histidine, L-cystathionine reacts with alpha-amino acid.
ammonia reacts with (6R)-5,10-methylenetetrahydrofolic acid, 2-oxoglutaric acid, carbon dioxide.
carbon dioxide reacts with (6R)-5,10-methylenetetrahydrofolic acid.
L-aspartic acid reacts with L-glutamine.